Organism: Homo sapiens
Source: DisGeNet, disease

Members (5):
- ANKS6, CEP83, INVS, NEK8, TTC21B

Category: NEPHRONOPHTHISIS 2